cannabinolate (cpd46647) in ModelSEED biochemistry

formula C22H25O4, charge -1, mass 353.437; SMILES CCCCCc1cc2c(c(O)c1C(=O)[O-])-c1cc(C)ccc1C(C)(C)O2; InChIKey KXKOBIRSQLNUPS-UHFFFAOYSA-M

Synonyms: CBNA; cannabinolic acid

MetaCyc CPD-25512

Formed in:
- O2 + 1-hydroxy-6,6,9-trimethyl-3-pentyl-6a,7,8,10a-tetrahydro-6H-benzo[c]chromene-2-carboxylic acid => 2 H2O + cannabinolate (rxn58945)
Consumed in:
- H+ + cannabinolate => CO2 + Cannabinol (rxn60040)